# manP to yjdF operon

Organism: Bacillus subtilis 168
Source: SubtiWiki

Genes in order:
1. manP (BSU_12010): mannose-specific PTS, EIIBCA
2. manA (BSU_12020): mannose-6-phosphate isomerase
3. yjdF (BSU_12030): unknown

Termination/antitermination: RNA switch
Activated by: manR
Sigma factor: sigA
